CD84: innate immunity interactions
Curated in InnateDB. Organism: Homo sapiens.

- CD84 interacts with SH2D1A (physical association). peptide array, PMID 19150402; two hybrid, PMID 12163025; affinity chromatography technology, PMID 11477068; affinity chromatography technology, PMID 12928397; affinity chromatography technology, PMID 11389028; affinity chromatography technology, PMID 12115647